MNXR206525: reaction in the MetaNetX namespace

Reaction: (25R)-3alpha,7alpha-dihydroxy-5beta-cholestan-26-oate + 2 H(+) + NADPH = (25R)-3alpha,7alpha-dihydroxy-5beta-cholestan-26-al + NADP(+) + H2O
Mass and charge balanced.
Compounds:
- (25R)-3alpha,7alpha-dihydroxy-5beta-cholestan-26-oate (MNXM1107209; chebi:58750), C27H45O4, charge -1, SMILES C[C@H](CCC[C@@H](C)[C@H]1CC[C@H]2[C@@H]3[C@H](O)C[C@@H]4C[C@H](O)CC[C@]4(C)[C@H]3CC[C@]12C)C(=O)[O-]
- H(+) (MNXM1; mnx:PROTON), H, charge 1, SMILES [H+]
- NADPH (MNXM738702; chebi:57783), C21H26N7O17P3, charge -4, SMILES NC(=O)C1=CN([C@@H]2O[C@H](COP(=O)([O-])OP(=O)([O-])OC[C@H]3O[C@@H](N4C=NC5=C4N=CN=C5N)[C@H](OP(=O)([O-])[O-])[C@@H]3O)[C@@H](O)[C@H]2O)C=CC1
- (25R)-3alpha,7alpha-dihydroxy-5beta-cholestan-26-al (MNXM1174; metacycM:CPD-10587), C27H46O3, charge 0, SMILES C[C@H](CCC[C@@H](C)C=O)[C@H]1CC[C@H]2[C@@H]3[C@H](O)C[C@@H]4C[C@H](O)CC[C@]4(C)[C@H]3CC[C@]12C
- NADP(+) (MNXM5; chebi:58349), C21H25N7O17P3, charge -3, SMILES NC(=O)C1=CC=C[N+]([C@@H]2O[C@H](COP(=O)([O-])OP(=O)([O-])OC[C@H]3O[C@@H](N4C=NC5=C4N=CN=C5N)[C@H](OP(=O)([O-])[O-])[C@@H]3O)[C@@H](O)[C@H]2O)=C1
- H2O (WATER; mnx:WATER), H2O, charge 0, SMILES [H]O[H]

The same reaction in each source database:
- VMH RE1807C: Water + Nicotinamide adenine dinucleotide phosphate + 3alpha,7alpha-dihydroxy-5beta-cholestan-26-al => 2 h + Nicotinamide adenine dinucleotide phosphate - reduced + 3alpha,7alpha-Dihydroxy-5beta-cholestanate
- VMH RE1807M: Water + Nicotinamide adenine dinucleotide phosphate + 3alpha,7alpha-dihydroxy-5beta-cholestan-26-al => 2 h + Nicotinamide adenine dinucleotide phosphate - reduced + 3alpha,7alpha-Dihydroxy-5beta-cholestanate
